MNXR171854: reaction in the MetaNetX namespace

Reaction: 7,8-dihydrofolate + 6-thio-IMP + H2O = 10-formyldihydrofolate + 5-amino-1-(5-phospho-D-ribosyl)imidazole-4-thiocarboxamide
Mass and charge balanced.

The same reaction in each source database:
- Rhea 62676: 5-amino-1-(5-phospho-D-ribosyl)imidazole-4-thiocarboxamide + 10-formyldihydrofolate = 6-thio-IMP + 7,8-dihydrofolate + H2O
